S-Adenosylhomocysteine (SAH) Hydrolase Deficiency (SMP0000214, PW000102)

Organism: Homo sapiens
Category: Metabolite Pathway / Disease

Description:
S-Adenosylhomocysteine hydrolase deficiency, also known as AdoHcy hydrolase deficiency or adenosylhomocysteinase (AHCY) deficiency, is an autosomal recessive disorder characterized by a defective AHCY gene. AHCY codes for the enzyme S-adenosylhomocysteine hydrolase (AdoHcyase) which efficiently eliminates S-adenosylhomocysteine (SAH) by catalyzing its hydrolysis into adenosine and homocysteine. SAH is both a byproduct of S-adenosylmethionine-dependent methyltransferases and a powerful methyltransferase inhibitor. For these reasons, AdoHcyase is thought to play an essential role in regulating methylations. AdoHcyase deficiency causes a buildup of homocysteine which may be then converted into methionine or cysteine. The accumulation of methionine as a result of AHCY deficiency may lead to signs and symptoms associated with hypermethioninemia, including mental and motor retardation, dysmorphism (unusual facial features), and abnormalities in liver function.

Steps:
1. S-Adenosylmethionine => Carbon dioxide + S-Adenosylmethioninamine; catalysed by S-adenosylmethionine decarboxylase proenzyme (AMD1); EC 4.1.1.50; in Cytosol
2. S-Adenosylmethioninamine + Putrescine => 5'-Methylthioadenosine + Spermidine; catalysed by Spermidine synthase (SRM); EC 2.5.1.16; in Cytosol
3. Phosphate + 5'-Methylthioadenosine => 5-Methylthioribose 1-phosphate + L-Methionine; catalysed by S-methyl-5'-thioadenosine phosphorylase (MTAP); EC 2.4.2.28; in Cytosol
4. L-Methionine + oxidized thioredoxin => Methionine sulfoxide + reduced thioredoxin; catalysed by Methionine-R-sulfoxide reductase B2, mitochondrial (MSRB2); EC 1.8.4.-; in Mitochondrion
5. tRNA(Met) + Adenosine triphosphate + L-Methionine => Adenosine monophosphate + Pyrophosphate + L-Methionyl-tRNA(Met); catalysed by Methionine--tRNA ligase, cytoplasmic (MARS1); EC 6.1.1.10; in Cytosol
6. L-Methionyl-tRNA(Met) + 10-Formyltetrahydrofolate => Tetrahydrofolic acid + N-formylmethionyl-tRNA(fMet); in Cytosol
7. Tetrahydrofolic acid + L-Serine => Glycine + 5,10-Methylene-THF + Water; catalysed by Serine hydroxymethyltransferase, cytosolic (SHMT1); EC 2.1.2.1; in Cytosol
8. S-Adenosylmethionine + Glycine => S-Adenosylhomocysteine + Sarcosine; catalysed by DNA (cytosine-5)-methyltransferase 1 (DNMT1); EC 2.1.1.37; in Nucleus
9. NADH + 5,10-Methylene-THF => NAD + 5-Methyltetrahydrofolic acid; catalysed by Methylenetetrahydrofolate reductase (MTHFR); EC 1.5.1.20; in Cytosol
10. L-Methionine + oxidized thioredoxin => Methionine sulfoxide + reduced thioredoxin; catalysed by Methionine-R-sulfoxide reductase B3 (MSRB3); EC 1.8.4.-; in Mitochondrion
11. Oxygen + L-Methionine + Water => 2-Oxo-4-methylthiobutanoic acid + Ammonia + Hydrogen peroxide; catalysed by L-amino-acid oxidase (IL4I1); EC 1.4.3.2; in Cytosol
12. Adenosine triphosphate + L-Methionine + Water => Phosphate + Pyrophosphate + S-Adenosylmethionine; catalysed by S-adenosylmethionine synthase (MAT2B, MAT2A); EC 2.5.1.6; in Cytosol
13. L-Homoserine + L-Serine => L-Cystathionine + Water; catalysed by Cystathionine beta-synthase (CBS); EC 4.2.1.22; in Cytosol
14. L-Cystathionine => Homocysteine; catalysed by Betaine--homocysteine S-methyltransferase 1 (BHMT); EC 2.1.1.5; in Cytosol
15. L-Serine + Homocysteine => Water + L-Cystathionine; catalysed by Cystathionine beta-synthase (CBS); EC 4.2.1.22; in Cytosol
16. L-Cystathionine + Water => L-Cysteine + 2-Ketobutyric acid; catalysed by Cystathionine gamma-lyase (CTH); EC 4.4.1.1; in Cytosol
17. 5-Methyltetrahydrofolic acid + Homocysteine => Tetrahydrofolic acid + L-Methionine; in Cytosol
18. Choline + Acceptor => Reduced acceptor + Betaine; catalysed by Choline dehydrogenase, mitochondrial (CHDH); EC 1.1.99.1; in Mitochondrion
19. Betaine + Homocysteine => Dimethylglycine + L-Methionine; catalysed by Betaine--homocysteine S-methyltransferase 1 (BHMT); EC 2.1.1.5; in Cytosol
20. S-Adenosylhomocysteine + Water => Adenosine + Homocysteine; in Cytosol

Linked pathways:
Sulfate/Sulfite Metabolism (SMP0000041) via Homocysteine; Glycine and Serine Metabolism (SMP0000004) via L-Homoserine; Cysteine Metabolism (SMP0000013) via L-Cysteine

Proteins:
S-methyl-5'-thioadenosine phosphorylase (MTAP, Q13126); S-adenosylmethionine synthase isoform type-2 (MAT2A, P31153); Methionine--tRNA ligase, cytoplasmic (MARS1, P56192); Spermidine synthase (SRM, P19623); Cystathionine gamma-lyase (CTH, P32929); Betaine--homocysteine S-methyltransferase 1 (BHMT, Q93088); S-adenosylmethionine decarboxylase proenzyme (AMD1, P17707); L-amino-acid oxidase (IL4I1, Q96RQ9); Cystathionine beta-synthase (CBS, P35520); Serine hydroxymethyltransferase, cytosolic (SHMT1, P34896); DNA (cytosine-5)-methyltransferase 1 (DNMT1, P26358); Methionine adenosyltransferase 2 subunit beta (MAT2B, Q9NZL9); Methylenetetrahydrofolate reductase (MTHFR, P42898); Choline dehydrogenase, mitochondrial (CHDH, Q8NE62); Methionine-R-sulfoxide reductase B3 (MSRB3, Q8IXL7); Methionine-R-sulfoxide reductase B2, mitochondrial (MSRB2, Q9Y3D2)

Metabolites:
10-Formyltetrahydrofolate; 2-Ketobutyric acid; 2-Oxo-4-methylthiobutanoic acid; 5'-Methylthioadenosine; 5,10-Methylene-THF; 5-Methyltetrahydrofolic acid; 5-Methylthioribose 1-phosphate; Acceptor; Adenosine; Adenosine monophosphate; Adenosine triphosphate; Ammonia; Carbon dioxide; Choline; Dimethylglycine; Glycine; Homocysteine; Hydrogen peroxide; L-Cystathionine; L-Cysteine; L-Homoserine; L-Methionine; L-Serine; Methionine sulfoxide; NAD; NADH; Oxygen; Phosphate; Putrescine; Pyrophosphate; Reduced acceptor; S-Adenosylhomocysteine; S-Adenosylmethioninamine; S-Adenosylmethionine; Sarcosine; Spermidine; Tetrahydrofolic acid; Water; oxidized thioredoxin; reduced thioredoxin; Betaine

References:
PMID 15024124, PMID 8505317, PMID 9056951, PMID 14702039, PMID 9680386, PMID 8826441, PMID 8940272, PMID 8968737, PMID 8968735, PMID 9013615, PMID 12574942, PMID 1339280